Selenocysteinyl-tRNA(Sec) biosynthesis in Alteromonas mediterranea (strain DSM 17117 / CIP 110805 / LMG 28347 / Deep ecotype)

Class: Aminoacyl-tRNA biosynthesis

Sub-pathway: L-seryl-tRNA(Sec) from L-serine and tRNA(Sec)
Step 1 of 1: Serine--tRNA ligase, gene serS (MADE_1010695), UniProt B4RZU0, EC 6.1.1.11
  tRNA(Ser) + L-serine + ATP = L-seryl-tRNA(Ser) + AMP + diphosphate + H(+) [RHEA:12292]
  tRNA(Sec) + L-serine + ATP = L-seryl-tRNA(Sec) + AMP + diphosphate + H(+) [RHEA:42580]
  Location: Cytoplasm
  Function: Catalyzes the attachment of serine to tRNA(Ser). Is also able to aminoacylate tRNA(Sec) with serine, to form the misacylated tRNA L-seryl-tRNA(Sec), which will be further converted into selenocysteinyl-tRNA(Sec).
  Evidence for the pathway: by sequence model
